1-Acyl-2-linoleoyl-sn-glycero-3-phosphocholine (cpd02823) in ModelSEED biochemistry

formula C27H49NO8PR, charge 0, mass 547.0; SMILES *C(=O)OC[C@H](COP(=O)([O-])OCC[N+](C)(C)C)OC(=O)CCCCCCC/C=C\C/C=C\CCCCC

Synonyms: 1-acyl-2-(9Z,12Z)-octadecadienoyl-sn-glycero-3-phosphocholine

KEGG C04636; ChEBI 60000

Formed in:
- NAD + 1-Acyl-2-oleoyl-sn-glycero-3-phosphocholine <=> NADH + H+ + 1-Acyl-2-linoleoyl-sn-glycero-3-phosphocholine (rxn02486, EC 1.3.1.35)
- Linoleoyl-CoA + a 1-acyl-sn-glycero-3-phosphocholine <=> CoA + 1-Acyl-2-linoleoyl-sn-glycero-3-phosphocholine (rxn50676)
- O2 + 2 H+ + 1-ACYL-2-OLEOYL-SN-GLYCERO-3-PHOSPHOCHOL + 2 Fe(II)-[cytochrome b5] <=> 2 H2O + 1-Acyl-2-linoleoyl-sn-glycero-3-phosphocholine + 2 Fe(III)-[cytochrome b5] (rxn56090)
Consumed in:
- H2O + 1-Acyl-2-linoleoyl-sn-glycero-3-phosphocholine <=> H+ + Linoleate + a 1-acyl-sn-glycero-3-phosphocholine (rxn51220)
- O2 + 2 H+ + 1-Acyl-2-linoleoyl-sn-glycero-3-phosphocholine + 2 Fe(II)-[cytochrome b5] <=> 2 H2O + 1-acyl-2-(9Z,12Z,15Z-octadecatrienoyl)-sn-glycero-3-phosphocholine + 2 Fe(III)-[cytochrome b5] (rxn56099)